Organism: Homo sapiens
Source: UniProt tissue, tissue

Members (5):
ADM2, GPBAR1, MUC17, PGLYRP2, RBP7

Category: Transverse colon